Serine biosynthesis in Acetobacter pomorum
Subsystem of Ankrah2021 - Genome scale metabolic model of Drosophila gut microbe Acetobacter pomorum (BioModels MODEL2002040003), a genome-scale metabolic model of Acetobacter pomorum. It holds 5 reactions and 6 genes.

1. Hydroxypyruvate reductase (NADPH) (HPYRRy), EC 1.1.1.81
   H+ + Hydroxypyruvate + NADPH => (R)-Glycerate + NADP+  (cytoplasm)
   Genes: ApDm4_0933

2. Glycerate kinase (GLYCK), EC 2.7.1.31
   ATP + (R)-Glycerate => 3-Phospho-D-glycerate + ADP + H+  (cytoplasm)
   Genes: ApDm4_2472

3. Phosphoglycerate dehydrogenase (PGCD), EC 1.1.1.95
   3-Phospho-D-glycerate + NAD+ => 3-Phosphohydroxypyruvate + H+ + NADH  (cytoplasm)
   Genes: ApDm4_0625

4. Phosphoserine transaminase (PSERT), EC 2.6.1.52
   3-Phosphohydroxypyruvate + L-Glutamate => 2-Oxoglutarate + O-Phospho-L-serine  (cytoplasm)
   Genes: ApDm4_1865

5. Phosphoserine phosphatase (L-serine) (PSP_L), EC 3.1.3.3
   H2O + O-Phospho-L-serine => Phosphate + L-Serine  (cytoplasm)
   Genes: ApDm4_1095 or ApDm4_1086

Genes: ApDm4_0933, ApDm4_2472, ApDm4_0625, ApDm4_1865, ApDm4_1095, ApDm4_1086